One subsystem of iYS1720, a genome-scale metabolic model of Salmonella pan-reactome: 537 reactions and 296 genes (part 5 of 5).

423. Very long O-antigen consisting of 100 repeat units group O:53 to lipopolysaccharide ligase
   Periplasmic lipopolysaccharide group O:53 with a short O antigen polysaccharide + Core oligosaccharide lipid A => Extracellular lipopolysaccharide group O:53 with a short O antigen polysaccharide + H+ + Undecaprenyl diphosphate  (periplasm)
   Genes: RfaL

424. Lipopolysaccharide with very long O-antigen consisting of 100 repeat units group O:53 lpt translocase via ATP binding cassette
   Extracellular lipopolysaccharide group O:53 with a short O antigen polysaccharide [periplasm] => Extracellular lipopolysaccharide group O:53 with a short O antigen polysaccharide [extracellular space]
   Genes: STM3317 and STM3318 and STM3319 and STM4479 and STM4480

425. O-antigen group O:53 polymerase yielding a short O antigen length (15 repeat units)
   5 Periplasmic O antigen group O:53 polysaccharide with a short chain length (15 repeat units) => Periplasmic O antigen group O:53 polysaccharide with a long chain length (25 repeat units) + 4 Undecaprenyl diphosphate  (periplasm)
   Genes: BAA03192_AT1 and SRR1753758_07505

426. Short O-antigen polysaccharide consisting of 15 repeat units group O:53 to lipopolysaccharide ligase
   Periplasmic O antigen group O:53 polysaccharide with a long chain length (25 repeat units) + Core oligosaccharide lipid A => Extracellular lipopolysaccharide group O:53 with a long O antigen polysaccharide + H+ + Undecaprenyl diphosphate  (periplasm)
   Genes: RfaL

427. Lipopolysaccharide with a short O-antigen consisting of 15 repeat units group O:53 lpt translocase via ATP binding cassette
   Extracellular lipopolysaccharide group O:53 with a long O antigen polysaccharide [periplasm] => Extracellular lipopolysaccharide group O:53 with a long O antigen polysaccharide [extracellular space]
   Genes: STM3317 and STM3318 and STM3319 and STM4479 and STM4480

428. Lumped glycosyltransferase reactions group O:51: glucosyltransferase, acetyl-galactosaminyltransferase, acetyl-glucosaminyltransferase, galactosyltransferase
   UDP-N-acetyl-D-glucosamine + UDP-N-acetyl-D-galactosamine + UDPglucose + UDPgalactose + Undecaprenyl diphospho N-acetyl-glucosamine => Periplasmic O antigen group O:51 repeat unit on undecaprenyl diphosphate carrier + 4 UDP  (cytosol)
   Genes: AFW04889_AT1 or AFW04891_AT1 or AFW04892_AT1 or AFW04893_AT1

429. O antigen group O:51 flippase
   Periplasmic O antigen group O:51 repeat unit on undecaprenyl diphosphate carrier [cytosol] => Periplasmic O antigen group O:51 repeat unit on undecaprenyl diphosphate carrier [periplasm]
   Genes: AFW04890_AT1

430. O-antigen group O:51 polymerase yielding a very long O antigen chain length (100 repeat units)
   100 Periplasmic O antigen group O:51 repeat unit on undecaprenyl diphosphate carrier => Periplasmic O antigen group O:51 polysaccharide with a very long chain length (100 repeat units) + 99 Undecaprenyl diphosphate  (periplasm)
   Genes: AFW04888_AT1 and FepE

431. Very long O-antigen consisting of 100 repeat units group O:51 to lipopolysaccharide ligase
   Periplasmic O antigen group O:51 polysaccharide with a very long chain length (100 repeat units) + Core oligosaccharide lipid A => Periplasmic lipopolysaccharide group O:51 with a very long O antigen polysaccharide + H+ + Undecaprenyl diphosphate  (periplasm)
   Genes: RfaL

432. Lipopolysaccharide with very long O-antigen consisting of 100 repeat units group O:51 lpt translocase via ATP binding cassette
   Periplasmic lipopolysaccharide group O:51 with a very long O antigen polysaccharide [periplasm] => Periplasmic lipopolysaccharide group O:51 with a very long O antigen polysaccharide [extracellular space]
   Genes: STM3317 and STM3318 and STM3319 and STM4479 and STM4480

433. O-antigen group O:51 polymerase yielding a long O antigen chain length (25 repeat units)
   25 Periplasmic O antigen group O:51 repeat unit on undecaprenyl diphosphate carrier => Periplasmic O antigen group O:51 polysaccharide with a long chain length (25 repeat units) + 24 Undecaprenyl diphosphate  (periplasm)
   Genes: AFW04888_AT1 and WzzB

434. Long O-antigen consisting of 25 repeat units group O:51 to lipopolysaccharide ligase
   Periplasmic O antigen group O:51 polysaccharide with a long chain length (25 repeat units) + Core oligosaccharide lipid A => Extracellular lipopolysaccharide group O:51 with a long O antigen polysaccharide + H+ + Undecaprenyl diphosphate  (periplasm)
   Genes: RfaL

435. Lipopolysaccharide with long O-antigen consisting of 25 repeat units group O:51 lpt translocase via ATP binding cassette
   Extracellular lipopolysaccharide group O:51 with a long O antigen polysaccharide [periplasm] => Extracellular lipopolysaccharide group O:51 with a long O antigen polysaccharide [extracellular space]
   Genes: STM3317 and STM3318 and STM3319 and STM4479 and STM4480

436. O-antigen group O:51 polymerase yielding a short O antigen length (15 repeat units)
   5 Periplasmic O antigen group O:51 repeat unit on undecaprenyl diphosphate carrier => Periplasmic O antigen group O:51 polysaccharide with a short chain length (15 repeat units) + 4 Undecaprenyl diphosphate  (periplasm)
   Genes: AFW04888_AT1 and SRR1753758_07505

437. Short O-antigen polysaccharide consisting of 15 repeat units group O:51 to lipopolysaccharide ligase
   Periplasmic O antigen group O:51 polysaccharide with a short chain length (15 repeat units) + Core oligosaccharide lipid A => Extracellular lipopolysaccharide group O:51 with a short O antigen polysaccharide + H+ + Undecaprenyl diphosphate  (periplasm)
   Genes: RfaL

438. Lipopolysaccharide with a short O-antigen consisting of 15 repeat units group O:51 lpt translocase via ATP binding cassette
   Extracellular lipopolysaccharide group O:51 with a short O antigen polysaccharide [periplasm] => Extracellular lipopolysaccharide group O:51 with a short O antigen polysaccharide [extracellular space]
   Genes: STM3317 and STM3318 and STM3319 and STM4479 and STM4480

439. UDP-N-acetylglucosamine 4-epimerase, EC 5.1.3.7, 5.1.3.2
   UDP-N-acetyl-D-glucosamine <=> UDP-N-acetyl-D-galactosamine  (cytosol)
   Genes: BAA03193_AT1

440. UDP-N-acetylgalactosamine 6-dehydrogenase
   H2O + 2 NADP+ + UDP-N-acetyl-D-galactosamine => 3 H+ + 2 NADPH + UDP-N-acetyl-alpha-D-galactosaminouronate  (cytosol)
   Genes: AFW04779_AT1

441. UDP-N-acetylglucosamine 2-epimerase
   UDP-N-acetyl-D-glucosamine <=> UDP-N-acetyl-alpha-D-mannosamine  (cytosol)
   Genes: AFW04810_AT1 or ABL63454_AT1

442. Lumped glycosyltransferase reactions group O:42: acetyl-glucosaminyltransferase, galactosyltransferase, rhamnosyltransferase, acetyl-mannosaminyltransferase
   2 DTDP-L-rhamnose + UDP-N-acetyl-alpha-D-mannosamine + UDPgalactose + Undecaprenyl diphospho N-acetyl-glucosamine => 2 DTDP + Periplasmic O antigen group O:42 repeat unit on undecaprenyl diphosphate carrier + 2 UDP  (cytosol)
   Genes: AFW04811_AT1 or AFW04813_AT1 or AFW04814_AT1

443. O antigen group O:42 flippase
   Periplasmic O antigen group O:42 repeat unit on undecaprenyl diphosphate carrier [cytosol] => Periplasmic O antigen group O:42 repeat unit on undecaprenyl diphosphate carrier [periplasm]
   Genes: AFW04809_AT1

444. O-antigen group O:42 polymerase yielding a long O antigen chain length (25 repeat units)
   25 Periplasmic O antigen group O:42 repeat unit on undecaprenyl diphosphate carrier => Periplasmic O antigen group O:42 polysaccharide with a long chain length (25 repeat units) + 24 Undecaprenyl diphosphate  (periplasm)
   Genes: AFW04812_AT1 and WzzB

445. Long O-antigen consisting of 25 repeat units group O:42 to lipopolysaccharide ligase
   Periplasmic O antigen group O:42 polysaccharide with a long chain length (25 repeat units) + Core oligosaccharide lipid A => Extracellular lipopolysaccharide group O:42 with a long O antigen polysaccharide + H+ + Undecaprenyl diphosphate  (periplasm)
   Genes: RfaL

446. Lipopolysaccharide with long O-antigen consisting of 25 repeat units group O:42 lpt translocase via ATP binding cassette
   Extracellular lipopolysaccharide group O:42 with a long O antigen polysaccharide [periplasm] => Extracellular lipopolysaccharide group O:42 with a long O antigen polysaccharide [extracellular space]
   Genes: STM3317 and STM3318 and STM3319 and STM4479 and STM4480

447. O-antigen group O:42 polymerase yielding a very long O antigen chain length (100 repeat units)
   100 Periplasmic O antigen group O:42 repeat unit on undecaprenyl diphosphate carrier => Periplasmic O antigen group O:42 polysaccharide with a very long chain length (100 repeat units) + 99 Undecaprenyl diphosphate  (periplasm)
   Genes: AFW04812_AT1 and FepE

448. Very long O-antigen consisting of 100 repeat units group O:42 to lipopolysaccharide ligase
   Periplasmic O antigen group O:42 polysaccharide with a very long chain length (100 repeat units) + Core oligosaccharide lipid A => Periplasmic lipopolysaccharide group O:42 with a very long O antigen polysaccharide + H+ + Undecaprenyl diphosphate  (periplasm)
   Genes: RfaL

449. Lipopolysaccharide with very long O-antigen consisting of 100 repeat units group O:42 lpt translocase via ATP binding cassette
   Periplasmic lipopolysaccharide group O:42 with a very long O antigen polysaccharide [periplasm] => Periplasmic lipopolysaccharide group O:42 with a very long O antigen polysaccharide [extracellular space]
   Genes: STM3317 and STM3318 and STM3319 and STM4479 and STM4480

450. O-antigen group O:42 polymerase yielding a short O antigen length (15 repeat units)
   5 Periplasmic O antigen group O:42 repeat unit on undecaprenyl diphosphate carrier => Periplasmic O antigen group O:42 polysaccharide with a short chain length (15 repeat units) + 4 Undecaprenyl diphosphate  (periplasm)
   Genes: AFW04812_AT1 and SRR1753758_07505

451. Short O-antigen polysaccharide consisting of 15 repeat units group O:42 to lipopolysaccharide ligase
   Periplasmic O antigen group O:42 polysaccharide with a short chain length (15 repeat units) + Core oligosaccharide lipid A => Periplasmic lipopolysaccharide group O:42 with a short O antigen polysaccharide + H+ + Undecaprenyl diphosphate  (periplasm)
   Genes: RfaL

452. Lipopolysaccharide with a short O-antigen consisting of 15 repeat units group O:42 lpt translocase via ATP binding cassette
   Periplasmic lipopolysaccharide group O:42 with a short O antigen polysaccharide [periplasm] => Periplasmic lipopolysaccharide group O:42 with a short O antigen polysaccharide [extracellular space]
   Genes: STM3317 and STM3318 and STM3319 and STM4479 and STM4480

453. Formyltransferase
   10-Formyltetrahydrofolate + DTDP-3-amino-3,6-dideoxy-alpha-D-galactopyranose => DTDP-3,6-dideoxy-3-formamido-D-galactose + 5,6,7,8-Tetrahydrofolate  (cytosol)
   Genes: AFW04855_AT1

454. DTDP-6-deoxy-3,4-keto-hexulose isomerase
   DTDP-4-dehydro-6-deoxy-D-glucose => DTDP-3-dehydro-6-deoxy-alpha-D-galactopyranose  (cytosol)
   Genes: QdtA or AFW04738_AT1 or AFW04854_AT1 or ADI77017_AT1 or AFW04691_AT1

455. DTDP-3-amino-3,6-dideoxy-alpha-D-galactopyranose transaminase
   2-Oxoglutarate + DTDP-3-amino-3,6-dideoxy-alpha-D-galactopyranose <=> DTDP-3-dehydro-6-deoxy-alpha-D-galactopyranose + L-Glutamate  (cytosol)
   Genes: QdtB or AFW04732_AT1 or AFW04856_AT1 or ADI77018_AT1 or AFW04693_AT1

456. GDP-4-dehydro-6-deoxy-alpha-D-mannose 3-dehydratase [multifunctional]
   GDP-4-dehydro-6-deoxy-D-mannose + L-Glutamate => 2-Oxoglutarate + GDP-(2S,3S,6R)-3-hydroxy-5-amino-6-methyl-3,6-dihydro-2H-pyran + H2O + H+  (cytosol)
   Genes: ColB

457. GDP-perosamine synthase
   GDP-4-dehydro-6-deoxy-D-mannose + L-Glutamate <=> 2-Oxoglutarate + GDP-alpha-D-perosamine  (cytosol)
   Genes: PerA

458. GDP-perosamine N-acetyltransferase
   Acetyl-CoA + GDP-alpha-D-perosamine <=> CoA + GDP-N-acetyl-alpha-D-perosamine + H+  (cytosol)
   Genes: PerB

459. Spontaneous conversion
   GDP-(2S,3S,6R)-3-hydroxy-5-amino-6-methyl-3,6-dihydro-2H-pyran + H+ => GDP-(2S,3S,6R)-3-hydroxy-5-imino-6-methyloxane  (cytosol)
   Genes: ColB

460. Spontaneous conversion
   GDP-(2S,3S,6R)-3-hydroxy-5-imino-6-methyloxane + H2O => GDP-4-dehydro-3,6-dideoxy-alpha-D-mannose + Ammonium  (cytosol)
   Genes: ColB

461. GDP-L-colitose synthase
   GDP-4-dehydro-3,6-dideoxy-alpha-D-mannose + H+ + NADH => GDP-beta-L-colitose + NAD+  (cytosol)
   Genes: ColA

462. Lumped glycosyltransferase reactions group O:35: galactosyltransferase, glucosyltransferase, colitosyltransferase
   2 GDP-beta-L-colitose + UDPglucose + UDPgalactose + Undecaprenyl diphospho N-acetyl-glucosamine => 2 GDP + Periplasmic O antigen group O:35 repeat unit on undecaprenyl diphosphate carrier + 2 UDP  (cytosol)
   Genes: WbdH or WbdL or WbdM

463. O antigen group O:35 flippase
   Periplasmic O antigen group O:35 repeat unit on undecaprenyl diphosphate carrier [cytosol] => Periplasmic O antigen group O:35 repeat unit on undecaprenyl diphosphate carrier [periplasm]
   Genes: Wzx

464. O-antigen group O:35 polymerase yielding a short O antigen length (15 repeat units)
   5 Periplasmic O antigen group O:35 repeat unit on undecaprenyl diphosphate carrier => Periplasmic O antigen group O:35 polysaccharide with a short chain length (15 repeat units) + 4 Undecaprenyl diphosphate  (periplasm)
   Genes: Wzy and SRR1753758_07505

465. Short O-antigen polysaccharide consisting of 15 repeat units group O:35 to lipopolysaccharide ligase
   Periplasmic O antigen group O:35 polysaccharide with a short chain length (15 repeat units) + Core oligosaccharide lipid A => Periplasmic lipopolysaccharide group O:35 with a short O antigen polysaccharide + H+ + Undecaprenyl diphosphate  (periplasm)
   Genes: RfaL

466. Lipopolysaccharide with a short O-antigen consisting of 15 repeat units group O:35 lpt translocase via ATP binding cassette
   Periplasmic lipopolysaccharide group O:35 with a short O antigen polysaccharide [periplasm] => Periplasmic lipopolysaccharide group O:35 with a short O antigen polysaccharide [extracellular space]
   Genes: STM3317 and STM3318 and STM3319 and STM4479 and STM4480

467. O-antigen group O:35 polymerase yielding a long O antigen chain length (25 repeat units)
   25 Periplasmic O antigen group O:35 repeat unit on undecaprenyl diphosphate carrier => Periplasmic O antigen group O:35 polysaccharide with a long chain length (25 repeat units) + 24 Undecaprenyl diphosphate  (periplasm)
   Genes: Wzy and WzzB

468. Long O-antigen consisting of 25 repeat units group O:35 to lipopolysaccharide ligase
   Periplasmic O antigen group O:35 polysaccharide with a long chain length (25 repeat units) + Core oligosaccharide lipid A => Periplasmic lipopolysaccharide group O:35 with a long O antigen polysaccharide + H+ + Undecaprenyl diphosphate  (periplasm)
   Genes: RfaL

469. Lipopolysaccharide with long O-antigen consisting of 25 repeat units group O:35 lpt translocase via ATP binding cassette
   Periplasmic lipopolysaccharide group O:35 with a long O antigen polysaccharide [periplasm] => Periplasmic lipopolysaccharide group O:35 with a long O antigen polysaccharide [extracellular space]
   Genes: STM3317 and STM3318 and STM3319 and STM4479 and STM4480

470. O-antigen group O:35 polymerase yielding a very long O antigen chain length (100 repeat units)
   100 Periplasmic O antigen group O:35 repeat unit on undecaprenyl diphosphate carrier => Periplasmic O antigen group O:35 polysaccharide with a very long chain length (100 repeat units) + 99 Undecaprenyl diphosphate  (periplasm)
   Genes: Wzy and FepE

471. Very long O-antigen consisting of 100 repeat units group O:35 to lipopolysaccharide ligase
   Periplasmic O antigen group O:35 polysaccharide with a very long chain length (100 repeat units) + Core oligosaccharide lipid A => Extracellular lipopolysaccharide group O:35 with a very long O antigen polysaccharide + H+ + Undecaprenyl diphosphate  (periplasm)
   Genes: RfaL

472. Lipopolysaccharide with very long O-antigen consisting of 100 repeat units group O:35 lpt translocase via ATP binding cassette
   Extracellular lipopolysaccharide group O:35 with a very long O antigen polysaccharide [periplasm] => Extracellular lipopolysaccharide group O:35 with a very long O antigen polysaccharide [extracellular space]
   Genes: STM3317 and STM3318 and STM3319 and STM4479 and STM4480

473. GDP-L-colitose synthase
   GDP-4-dehydro-3,6-dideoxy-alpha-D-mannose + H+ + NADPH => GDP-beta-L-colitose + NADP+  (cytosol)
   Genes: ColA

474. Lumped glycosyltransferase reactions group O:17: acetyl-glucosaminyltransferase, glucosyltransferase, galactosyltransferase
   UDP-N-acetyl-D-mannosaminouronate + UDPgalactose + 2 UDP-D-galacto-1,4-furanose + Undecaprenyl diphospho N-acetyl-glucosamine => Cytoplasmic O antigen group O:17 repeat unit on undecaprenyl diphosphate carrier + 4 UDP  (cytosol)
   Genes: ABL63456_AT1 or ABL63458_AT1 or ABL63459_AT1 or ABL63461_AT1

475. O antigen flippase
   Cytoplasmic O antigen group O:17 repeat unit on undecaprenyl diphosphate carrier [cytosol] => Cytoplasmic O antigen group O:17 repeat unit on undecaprenyl diphosphate carrier [periplasm]
   Genes: ABL63457_AT1

476. Glucosyltransferase galNAc(b1-3)glc
   UDPglucose + Undecaprenyl diphospho N-acetyl-glucosamine <=> Cytoplasmic O antigen group O:30 partial repeat unit (1) on undecaprenyl diphosphate carrier + UDP  (cytosol)
   Genes: WfgD

477. Lumped glycosyltransferase reactions group O:54: galactosyltransferase, glucosyltransferase, acetylgalactosyltransferase, acetyl-quinovosaminyltransferase
   UDP-N-acetyl-D-mannosaminouronate + Undecaprenyl diphospho N-acetyl-glucosamine => Cytoplasmic O antigen group O:54 partial repeat unit (1) on undecaprenyl diphosphate carrier + UDP  (cytosol)
   Genes: AAC98401_AT1 or AAC98402_AT1

478. Lumped glycosyltransferase reactions group O:54: galactosyltransferase, glucosyltransferase, acetylgalactosyltransferase, acetyl-quinovosaminyltransferase
   19 UDP-N-acetyl-D-mannosaminouronate + Cytoplasmic O antigen group O:54 partial repeat unit (1) on undecaprenyl diphosphate carrier => Cytoplasmic O antigen group O:54 polymer on undecaprenyl diphosphate carrier + 19 UDP  (cytosol)
   Genes: AAC98402_AT1

479. OA54 polymerase
   Cytoplasmic O antigen group O:54 polymer on undecaprenyl diphosphate carrier [cytosol] => Periplasmic O antigen group O:54 polysaccharide with 10 repeat units [periplasm]
   Genes: AAC98401_AT1 or AAC98402_AT1

480. O-antigen polysaccharide consisting of 10 repeat units group O:54 to lipopolysaccharide ligase
   Periplasmic O antigen group O:54 polysaccharide with 10 repeat units + Core oligosaccharide lipid A => Extracellular lipopolysaccharide group O:54 with a short O antigen polysaccharide + H+ + Undecaprenyl diphosphate  (periplasm)
   Genes: RfaL

481. LPS54 translocase via ATP binding cassette (lpt bridge)
   Extracellular lipopolysaccharide group O:54 with a short O antigen polysaccharide [periplasm] => Extracellular lipopolysaccharide group O:54 with a short O antigen polysaccharide [extracellular space]
   Genes: STM3317 and STM3318 and STM3319 and STM4479 and STM4480

482. Lumped glycosyltransferase reactions group O:44: rhamnosyltransferase, tyvelose transferase, paratose transferase [...]
   UDP-N-acetyl-D-glucosamine + 2 UDPglucose + UDPgalactose + Undecaprenyl diphospho N-acetyl-glucosamine => 2 DTDP + Periplasmic O antigen group O:44 repeat unit on undecaprenyl diphosphate carrier + 2 UDP  (cytosol)
   Genes: AFW04827_AT1 or AFW04829_AT1 or AFW04830_AT1 or AFW04831_AT1

483. O antigen group O:44 flippase
   Periplasmic O antigen group O:44 repeat unit on undecaprenyl diphosphate carrier [cytosol] => Periplasmic O antigen group O:44 repeat unit on undecaprenyl diphosphate carrier [periplasm]
   Genes: AFW04826_AT1

484. O-antigen group O:44 polymerase yielding a very long O antigen chain length (100 repeat units)
   100 Periplasmic O antigen group O:44 repeat unit on undecaprenyl diphosphate carrier => Periplasmic O antigen group O:44 polysaccharide with a very long chain length (100 repeat units) + 99 Undecaprenyl diphosphate  (periplasm)
   Genes: AFW04828_AT1 and FepE

485. Very long O-antigen consisting of 100 repeat units group O:44 to lipopolysaccharide ligase
   Periplasmic O antigen group O:44 polysaccharide with a very long chain length (100 repeat units) + Core oligosaccharide lipid A => Extracellular lipopolysaccharide group O:44 with a very long O antigen polysaccharide + H+ + Undecaprenyl diphosphate  (periplasm)
   Genes: RfaL

486. Lipopolysaccharide with very long O-antigen consisting of 100 repeat units group O:44 lpt translocase via ATP binding cassette
   Extracellular lipopolysaccharide group O:44 with a very long O antigen polysaccharide [periplasm] => Extracellular lipopolysaccharide group O:44 with a very long O antigen polysaccharide [extracellular space]
   Genes: STM3317 and STM3318 and STM3319 and STM4479 and STM4480

487. O-antigen group O:44 polymerase yielding a long O antigen chain length (25 repeat units)
   25 Periplasmic O antigen group O:44 repeat unit on undecaprenyl diphosphate carrier => Periplasmic O antigen group O:44 polysaccharide with a long chain length (25 repeat units) + 24 Undecaprenyl diphosphate  (periplasm)
   Genes: AFW04828_AT1 and WzzB

488. Long O-antigen consisting of 25 repeat units group O:44 to lipopolysaccharide ligase
   Periplasmic O antigen group O:44 polysaccharide with a long chain length (25 repeat units) + Core oligosaccharide lipid A => Periplasmic lipopolysaccharide group O:44 with a long O antigen polysaccharide + H+ + Undecaprenyl diphosphate  (periplasm)
   Genes: RfaL

489. Lipopolysaccharide with long O-antigen consisting of 25 repeat units group O:44 lpt translocase via ATP binding cassette
   Periplasmic lipopolysaccharide group O:44 with a long O antigen polysaccharide [periplasm] => Periplasmic lipopolysaccharide group O:44 with a long O antigen polysaccharide [extracellular space]
   Genes: STM3317 and STM3318 and STM3319 and STM4479 and STM4480

490. O-antigen group O:44 polymerase yielding a short O antigen length (15 repeat units)
   5 Periplasmic O antigen group O:44 repeat unit on undecaprenyl diphosphate carrier => Periplasmic O antigen group O:44 polysaccharide with a short chain length (15 repeat units) + 4 Undecaprenyl diphosphate  (periplasm)
   Genes: AFW04828_AT1 and SRR1753758_07505

491. Short O-antigen polysaccharide consisting of 15 repeat units group O:44 to lipopolysaccharide ligase
   Periplasmic O antigen group O:44 polysaccharide with a short chain length (15 repeat units) + Core oligosaccharide lipid A => Extracellular lipopolysaccharide group O:44 with a short O antigen polysaccharide + H+ + Undecaprenyl diphosphate  (periplasm)
   Genes: RfaL

492. Lipopolysaccharide with a short O-antigen consisting of 15 repeat units group O:44 lpt translocase via ATP binding cassette
   Extracellular lipopolysaccharide group O:44 with a short O antigen polysaccharide [periplasm] => Extracellular lipopolysaccharide group O:44 with a short O antigen polysaccharide [extracellular space]
   Genes: STM3317 and STM3318 and STM3319 and STM4479 and STM4480

493. UDP-N-acetylglucosamine 4,6-dehydratase (configuration-inverting)
   UDP-N-acetyl-D-glucosamine => H2O + UDP-2-acetamido-2,6-dideoxy-beta-L-arabino-hexul-4-ose  (cytosol)
   Genes: AFW04673_AT1 or AFW04873_AT1 or ACJ26789_AT1 or fig_1243604_3_peg_708

494. UDP-N-acetyl-beta-L-pneumosamine dehydrogenase
   UDP-2-acetamido-2,6-dideoxy-beta-L-arabino-hexul-4-ose => UDP-2-acetamido-2,6-dideoxy-beta-L-lyxo-4-hexulose  (cytosol)
   Genes: AFW04762_AT1 or ACJ26789_AT1

495. UDP-N-acetyl-beta-L-rhamnosamine dehydrogenase
   H+ + NADH + UDP-2-acetamido-2,6-dideoxy-beta-L-lyxo-4-hexulose => NAD+ + UDP-N-acetyl-beta-L-rhamnosamine  (cytosol)
   Genes: ACJ26817_AT1 or ACJ26790_AT1

496. UDP-N-acetyl-beta-L-rhamnosamine 2-epimerase
   UDP-N-acetyl-beta-L-rhamnosamine => UDP-N-acetyl-beta-L-quinovosamine  (cytosol)
   Genes: ACJ26818_AT1 or ACJ26791_AT1

497. Lumped glycosyltransferase reactions group O:58: rhamnosyltransferase, tyvelose transferase, paratose transferase [...]
   UDP-N-acetyl-D-glucosamine + 2 UDP-N-acetyl-beta-L-quinovosamine + Undecaprenyl diphospho N-acetyl-glucosamine => Cytoplasmic O antigen group O:58 repeat unit on undecaprenyl diphosphate carrier + 3 UDP  (cytosol)
   Genes: ACJ26784_AT1 or ACJ26786_AT1 or ACJ26788_AT1 or ACJ26792_AT1 or ACJ26793_AT1

498. O antigen group O:58 flippase
   Cytoplasmic O antigen group O:58 repeat unit on undecaprenyl diphosphate carrier [cytosol] => Cytoplasmic O antigen group O:58 repeat unit on undecaprenyl diphosphate carrier [periplasm]
   Genes: ACJ26780_AT1

499. O-antigen group O:58 polymerase yielding a short O antigen length (15 repeat units)
   5 Cytoplasmic O antigen group O:58 repeat unit on undecaprenyl diphosphate carrier => Periplasmic O antigen group O:58 polysaccharide with a short chain length (15 repeat units) + 4 Undecaprenyl diphosphate  (periplasm)
   Genes: ACJ26787_AT1 and SRR1753758_07505

500. Short O-antigen polysaccharide consisting of 15 repeat units group O:58 to lipopolysaccharide ligase
   Periplasmic O antigen group O:58 polysaccharide with a short chain length (15 repeat units) + Core oligosaccharide lipid A => Extracellular lipopolysaccharide group O:58 with a short O antigen polysaccharide + H+ + Undecaprenyl diphosphate  (periplasm)
   Genes: RfaL

501. Lipopolysaccharide with a short O-antigen consisting of 15 repeat units group O:58 lpt translocase via ATP binding cassette
   Extracellular lipopolysaccharide group O:58 with a short O antigen polysaccharide [periplasm] => Extracellular lipopolysaccharide group O:58 with a short O antigen polysaccharide [extracellular space]
   Genes: STM3317 and STM3318 and STM3319 and STM4479 and STM4480

502. O-antigen group O:58 polymerase yielding a long O antigen chain length (25 repeat units)
   25 Cytoplasmic O antigen group O:58 repeat unit on undecaprenyl diphosphate carrier => Periplasmic O antigen group O:58 polysaccharide with a long chain length (25 repeat units) + 24 Undecaprenyl diphosphate  (periplasm)
   Genes: ACJ26787_AT1 and WzzB

503. Long O-antigen consisting of 25 repeat units group O:58 to lipopolysaccharide ligase
   Periplasmic O antigen group O:58 polysaccharide with a long chain length (25 repeat units) + Core oligosaccharide lipid A => Periplasmic lipopolysaccharide group O:58 with a long O antigen polysaccharide + H+ + Undecaprenyl diphosphate  (periplasm)
   Genes: RfaL

504. Lipopolysaccharide with long O-antigen consisting of 25 repeat units group O:58 lpt translocase via ATP binding cassette
   Periplasmic lipopolysaccharide group O:58 with a long O antigen polysaccharide [periplasm] => Periplasmic lipopolysaccharide group O:58 with a long O antigen polysaccharide [extracellular space]
   Genes: STM3317 and STM3318 and STM3319 and STM4479 and STM4480

505. O-antigen group O:58 polymerase yielding a very long O antigen chain length (100 repeat units)
   100 Cytoplasmic O antigen group O:58 repeat unit on undecaprenyl diphosphate carrier => Periplasmic O antigen group O:58 polysaccharide with a very long chain length (100 repeat units) + 99 Undecaprenyl diphosphate  (periplasm)
   Genes: ACJ26787_AT1 and FepE

506. Very long O-antigen consisting of 100 repeat units group O:58 to lipopolysaccharide ligase
   Periplasmic O antigen group O:58 polysaccharide with a very long chain length (100 repeat units) + Core oligosaccharide lipid A => Extracellular lipopolysaccharide group O:58 with a very long O antigen polysaccharide + H+ + Undecaprenyl diphosphate  (periplasm)
   Genes: RfaL

507. Lipopolysaccharide with very long O-antigen consisting of 100 repeat units group O:58 lpt translocase via ATP binding cassette
   Extracellular lipopolysaccharide group O:58 with a very long O antigen polysaccharide [periplasm] => Extracellular lipopolysaccharide group O:58 with a very long O antigen polysaccharide [extracellular space]
   Genes: STM3317 and STM3318 and STM3319 and STM4479 and STM4480

508. UDP-N-acetyl-beta-L-rhamnosamine dehydrogenase
   H+ + NADPH + UDP-2-acetamido-2,6-dideoxy-beta-L-lyxo-4-hexulose => NADP+ + UDP-N-acetyl-beta-L-rhamnosamine  (cytosol)
   Genes: ACJ26817_AT1 or ACJ26790_AT1

509. UDP-N-acetyl-beta-L-pneumosamine dehydrogenase
   H+ + NADH + UDP-2-acetamido-2,6-dideoxy-beta-L-lyxo-4-hexulose => NAD+ + UDP-N-acetyl-beta-L-pneumosamine  (cytosol)
   Genes: AFW04762_AT1 or AFW04674_AT1

510. UDP-2-acetamido-2,6-dideoxy-beta-L-talose 2-epimerase
   UDP-N-acetyl-beta-L-pneumosamine => UDP-N-acetyl-beta-L-fucosamine  (cytosol)
   Genes: AFW04874_AT1

511. UDP-N-acetyl-beta-L-fucosamine amidotransferase
   Ammonium + UDP-N-acetyl-beta-L-fucosamine => H2O + UDP-2,6-dideoxy-2-acetamidino-beta-L-galactose  (cytosol)
   Genes: AFW04670_AT1

512. N-acetyl-L-fucosamine (L-FucNAc) transferase
   UDP-2,6-dideoxy-2-acetamidino-beta-L-galactose + Undecaprenyl diphospho N-acetyl-glucosamine => Cytoplasmic O antigen group O:48 partial repeat unit (2) on undecaprenyl diphosphate carrier + UDP  (cytosol)
   Genes: AFW04676_AT1

513. CMP N acetyl neuraminate glycosyltransferase
   CMP-N-Acetylneuraminate + Cytoplasmic O antigen group O:48 partial repeat unit (2) on undecaprenyl diphosphate carrier => CMP + Cytoplasmic O antigen group O:48 partial repeat unit (1) on undecaprenyl diphosphate carrier  (cytosol)
   Genes: AFW04669_AT1

514. Sugar O-acyltransferase
   Acetyl-CoA + Cytoplasmic O antigen group O:48 partial repeat unit (1) on undecaprenyl diphosphate carrier => CoA + Cytoplasmic O antigen group O:48 repeat unit on undecaprenyl diphosphate carrier  (cytosol)
   Genes: AFW04663_AT1

515. O antigen group O:48 flippase
   Cytoplasmic O antigen group O:48 repeat unit on undecaprenyl diphosphate carrier [cytosol] => Cytoplasmic O antigen group O:48 repeat unit on undecaprenyl diphosphate carrier [periplasm]
   Genes: AFW04667_AT1

516. O-antigen group O:48 polymerase yielding a very long O antigen chain length (100 repeat units)
   100 Cytoplasmic O antigen group O:48 repeat unit on undecaprenyl diphosphate carrier => Periplasmic O antigen group O:48 polysaccharide with a very long chain length (100 repeat units) + 99 Undecaprenyl diphosphate  (periplasm)
   Genes: AFW04668_AT1 and FepE

517. Very long O-antigen consisting of 100 repeat units group O:48 to lipopolysaccharide ligase
   Periplasmic O antigen group O:48 polysaccharide with a very long chain length (100 repeat units) + Core oligosaccharide lipid A => Periplasmic lipopolysaccharide group O:48 with a very long O antigen polysaccharide + H+ + Undecaprenyl diphosphate  (periplasm)
   Genes: RfaL

518. Lipopolysaccharide with very long O-antigen consisting of 100 repeat units group O:48 lpt translocase via ATP binding cassette
   Periplasmic lipopolysaccharide group O:48 with a very long O antigen polysaccharide [periplasm] => Periplasmic lipopolysaccharide group O:48 with a very long O antigen polysaccharide [extracellular space]
   Genes: STM3317 and STM3318 and STM3319 and STM4479 and STM4480

519. O-antigen group O:48 polymerase yielding a short O antigen length (15 repeat units)
   5 Cytoplasmic O antigen group O:48 repeat unit on undecaprenyl diphosphate carrier => Periplasmic O antigen group O:48 polysaccharide with a short chain length (15 repeat units) + 4 Undecaprenyl diphosphate  (periplasm)
   Genes: AFW04668_AT1 and SRR1753758_07505

520. Short O-antigen polysaccharide consisting of 15 repeat units group O:48 to lipopolysaccharide ligase
   Periplasmic O antigen group O:48 polysaccharide with a short chain length (15 repeat units) + Core oligosaccharide lipid A => Periplasmic lipopolysaccharide group O:48 with a short O antigen polysaccharide + H+ + Undecaprenyl diphosphate  (periplasm)
   Genes: RfaL

521. Lipopolysaccharide with a short O-antigen consisting of 15 repeat units group O:48 lpt translocase via ATP binding cassette
   Periplasmic lipopolysaccharide group O:48 with a short O antigen polysaccharide [periplasm] => Periplasmic lipopolysaccharide group O:48 with a short O antigen polysaccharide [extracellular space]
   Genes: STM3317 and STM3318 and STM3319 and STM4479 and STM4480

522. O-antigen group O:48 polymerase yielding a long O antigen chain length (25 repeat units)
   25 Cytoplasmic O antigen group O:48 repeat unit on undecaprenyl diphosphate carrier => Periplasmic O antigen group O:48 polysaccharide with a long chain length (25 repeat units) + 24 Undecaprenyl diphosphate  (periplasm)
   Genes: AFW04668_AT1 and WzzB

523. Long O-antigen consisting of 25 repeat units group O:48 to lipopolysaccharide ligase
   Periplasmic O antigen group O:48 polysaccharide with a long chain length (25 repeat units) + Core oligosaccharide lipid A => Periplasmic lipopolysaccharide group O:48 with a long O antigen polysaccharide + H+ + Undecaprenyl diphosphate  (periplasm)
   Genes: RfaL

524. Lipopolysaccharide with long O-antigen consisting of 25 repeat units group O:48 lpt translocase via ATP binding cassette
   Periplasmic lipopolysaccharide group O:48 with a long O antigen polysaccharide [periplasm] => Periplasmic lipopolysaccharide group O:48 with a long O antigen polysaccharide [extracellular space]
   Genes: STM3317 and STM3318 and STM3319 and STM4479 and STM4480

525. UDP-N-acetyl-beta-L-pneumosamine dehydrogenase
   H+ + NADPH + UDP-2-acetamido-2,6-dideoxy-beta-L-lyxo-4-hexulose => NADP+ + UDP-N-acetyl-beta-L-pneumosamine  (cytosol)
   Genes: AFW04762_AT1 or AFW04674_AT1

526. DTDP-4-amino-4,6-dideoxy-D-glucose acetyltransferase
   Acetyl-CoA + DTDP-4-amino-4,6-dideoxy-D-galactose => CoA + DTDP-N-acetylviosamine + H+  (cytosol)
   Genes: fig_1243604_3_peg_710

527. Alpha-D-glucose cytidylyltransferase, EC 2.7.7.33
   CTP + D-Glucose 1-phosphate + H+ => CDP-glucose + Diphosphate  (cytosol)
   Genes: RfbF

528. Ribitol-5-phosphate 1-dehydrogenase
   H+ + NADH + D-Ribulose 5-phosphate => NAD+ + D-ribitol 5-phosphate  (cytosol)
   Genes: AFW04864_AT1

529. UDP-N-acetyl-D-glucosamine 2-epimerase (Hydrolysis), EC 5.1.3.7, 5.1.3.14, 3.2.1.183
   H2O + UDP-N-acetyl-D-glucosamine => N-Acetyl-D-mannosamine + H+ + UDP  (cytosol)
   Genes: AFW04666_AT1

530. N-Acetylneuraminate pyruvate-lyase, EC 2.5.1.56
   N-Acetyl-D-mannosamine + H2O + Phosphoenolpyruvate => N-Acetylneuraminate + Phosphate  (cytosol)
   Genes: AFW04664_AT1

531. Cytidine 5'-monophosphate N-acetylneuraminate synthetase
   N-Acetylneuraminate + CTP => CMP-N-Acetylneuraminate + Diphosphate  (cytosol)
   Genes: AFW04665_AT1

532. Glycosyltransferase reactions group O:67: galactosyltransferase, galactofuranosyltransferase onto Und P carrier
   Undecaprenyl-diphosphate-galactose + UDPgalactose + UDP-D-galacto-1,4-furanose => Undecaprenyl-galactose-(beta1->3)-galactofuranose-(alpha1->3) + 2 UDP  (cytosol)
   Genes: AFW04772_AT1

533. Lumped glycosyltransferase reactions group O:67 and polymerization
   Undecaprenyl-galactose-(beta1->3)-galactofuranose-(alpha1->3) + 9 UDPgalactose + 9 UDP-D-galacto-1,4-furanose => [Undecaprenyl-galactose-(beta1->3)-galactofuranose-(alpha1->3)] 20 + 18 UDP  (cytosol)
   Genes: AFW04769_AT1 or AFW04771_AT1 or AFW04772_AT1 or AFW04773_AT1 or AFW04774_AT1

534. O antigen group O:67 flippase
   [Undecaprenyl-galactose-(beta1->3)-galactofuranose-(alpha1->3)] 20 [cytosol] => [Undecaprenyl-galactose-(beta1->3)-galactofuranose-(alpha1->3)] 20 [periplasm]
   Genes: AFW04767_AT1 or AFW04768_AT1

535. Short O-antigen group O:67 ligase
   [Undecaprenyl-galactose-(beta1->3)-galactofuranose-(alpha1->3)] 20 + Core oligosaccharide lipid A => Lipopolysaccharide O:67: Lipid A - [galactose-(beta1->3)-galactofuranose-(alpha1->3)] 20 + H+ + Undecaprenyl diphosphate  (periplasm)
   Genes: RfaL

536. O-antigen group O:67 periplasmic translocase via ABC transporter
   Lipopolysaccharide O:67: Lipid A - [galactose-(beta1->3)-galactofuranose-(alpha1->3)] 20 [periplasm] => Lipopolysaccharide O:67: Lipid A - [galactose-(beta1->3)-galactofuranose-(alpha1->3)] 20 [extracellular space]
   Genes: STM3317 and STM3318 and STM3319 and STM4479 and STM4480

537. Rhamnosyltransferase gal(a1-3)rmn
   DTDP-L-rhamnose + Undecaprenyl-diphosphate-galactose => DTDP + H+ + Cytoplasmic O antigen group O:2 partial repeat unit (1) on undecaprenyl diphosphate carrier  (cytosol)
   Genes: WbaN or RfbN

Subsystem: Lipopolysaccharide biosynthesis